13-hydroperoxy-9,11-octadecadienoic acid
Oryctolagus cuniculus, Comparative Toxicogenomics Database, MeSH C038649

13-hydroperoxy-9,11-octadecadienoic acid results in increased expression of mRNA:
- CAT (PMID 10946007)

Interactions in context:
- 13-hydroperoxy-9,11-octadecadienoic acid results in increased expression of and results in increased activity of CAT protein (PMID 10946007)
